mayya1 (SBML model, repository ICB-DCM/solverstudy)

Organism: Homo sapiens

Compartments: nm (size 1) GO:0031965; nuc (size 1) GO:0005634; sol (size 14.625) GO:0005576

Species
- PstatDimer_nuc [nuc]: initial 0; UniProt P42224 STAT1
- PstatDimer_sol [sol]: initial 0; UniProt P42224 STAT1
- Pstat_nuc [nuc]: initial 0; UniProt P42224 STAT1
- Pstat_sol [sol]: initial 0; UniProt P42224 STAT1
- species_test [sol]: initial 0
- statKinase_sol [sol]: initial 0; fixed
- statPhosphatase_nuc [nuc]: initial 0.05
- stat_nuc [nuc]: initial 0; UniProt P42224 STAT1
- stat_sol [sol]: initial 1; UniProt P42224 STAT1

Reactions
1. PstatDimer_ import: PstatDimer_sol [sol] <=> PstatDimer_nuc [nuc]
   rate = PstatDimer_impMax * PstatDimer_sol * 1 / (Kpsd_imp + PstatDimer_sol) * nm
   with Kpsd_imp = 0.3 uM, PstatDimer_impMax = 0.045 uM um s 1
   GO:0007262
2. PstatDimerisation: 2 Pstat_sol [sol] <=> PstatDimer_sol [sol]
   rate = (Kf_PstatDimerisation * Pstat_sol^2 + -Kr_PstatDimerisation * PstatDimer_sol) * sol
   with Kr_PstatDimerisation = 0.03 s 1, Kf_PstatDimerisation = 0.6 uM 1 s 1
   GO:0046983
3. PstatDimerisationNuc: 2 Pstat_nuc [nuc] <=> PstatDimer_nuc [nuc]
   rate = (Kf_PstatDimerisation * Pstat_nuc^2 + -Kr_PstatDimerisation * PstatDimer_nuc) * nuc
   with Kr_PstatDimerisation = 0.03 s 1, Kf_PstatDimerisation = 0.6 uM 1 s 1
   GO:0046983
4. statDephosphorylation: Pstat_nuc [nuc] <=> stat_nuc [nuc]
   modifier: statPhosphatase_nuc [nuc] (raises the rate)
   rate = Kcat_dephos * statPhosphatase_nuc * Pstat_nuc * 1 / (Km_dephos + Pstat_nuc) * nuc
   with Km_dephos = 2 uM, Kcat_dephos = 1 s 1
   GO:0006470
5. statPhosphorylation: stat_sol [sol] <=> species_test [sol] + Pstat_sol [sol]
   modifier: statKinase_sol [sol] (raises the rate)
   rate = Kcat_phos * statKinase_sol * stat_sol * 1 / (Km_phos + stat_sol) * sol
   with Km_phos = 4 uM, Kcat_phos = 1 s 1
   GO:0042508
6. stat_export: stat_sol [sol] <=> stat_nuc [nuc]
   rate = nuc * stat_expMax * stat_nuc * 1 / (Ks_exp + stat_nuc) * nm
   with Ks_exp = 0.6 uM, stat_expMax = -0.06 uM um s 1
7. stat_import: stat_sol [sol] <=> stat_nuc [nuc]
   rate = nuc * stat_impMax * stat_sol * 1 / (Ks_imp + stat_sol) * nm
   with Ks_imp = 3 uM, stat_impMax = 0.003 uM um s 1
   GO:0007262

Rules and equations
- statKinase_sol = {0.01 * sin(0.001571 * (-500 + t)) if t > 500 and t < 2502.55; otherwise 0}